Signed pathway graph from Reactome. Organism: Homo sapiens.

Caspase-8 dimer is a complex of CASP8

Genes (1): CASP8

Pathway: Caspase-8 is formed from procaspase-8